Text mining of the figure suggests these Homo sapiens genes: PDK1, RHEB, TSC1, TSC2

Caption: Proposed signaling pathway by which NE mediates HepG2 cell proliferation. NE-induced activation of the β-adrenergic receptor via ERK1/2/CREB and PDK1/AKT signaling pathways, increasing the viability of HepG2 cells. NE, norepinephrine; ERK1/2, extracellular signal-regulated kinase 1/2; CREB, cyclic adenosine monophosphate response element-binding protein; p, phospho.
Paper: β‑adrenergic receptor activation promotes the proliferation of HepG2 cells via the ERK1/2/CREB pathways. Xingcheng Lin, et al. Oncol Lett. 2023 Dec;26(6). PMC10623085, F7
Pathway figure: Proposed signaling pathway by which NE mediates HepG2 cell proliferation
